L-arginine biosynthesis in Bacillus thuringiensis subsp. konkukian (strain 97-27)

Class: Amino-acid biosynthesis

Regulator: Arginine repressor, gene argR2 (BT9727_3917), UniProt Q6HDZ0
  Location: Cytoplasm
  Function: Regulates arginine biosynthesis genes.

Sub-pathway: L-ornithine and N-acetyl-L-glutamate from L-glutamate and N(2)-acetyl-L-ornithine (cyclic)
Step 1 of 1: Arginine biosynthesis bifunctional protein ArgJ, gene argJ (BT9727_3878), UniProt Q6HE29, EC 2.3.1.35, 2.3.1.1
  N(2)-acetyl-L-ornithine + L-glutamate = N-acetyl-L-glutamate + L-ornithine [RHEA:15349]
  L-glutamate + acetyl-CoA = N-acetyl-L-glutamate + CoA + H(+) [RHEA:24292]
  Location: Cytoplasm
  Function: Catalyzes two activities which are involved in the cyclic version of arginine biosynthesis: the synthesis of N-acetylglutamate from glutamate and acetyl-CoA as the acetyl donor, and of ornithine by transacetylation between N(2)-acetylornithine and glutamate.
  Evidence for the pathway: by sequence model

Sub-pathway: N(2)-acetyl-L-ornithine from L-glutamate
Step 1 of 4: Arginine biosynthesis bifunctional protein ArgJ, gene argJ (BT9727_3878), UniProt Q6HE29, EC 2.3.1.35, 2.3.1.1
  N(2)-acetyl-L-ornithine + L-glutamate = N-acetyl-L-glutamate + L-ornithine [RHEA:15349]
  L-glutamate + acetyl-CoA = N-acetyl-L-glutamate + CoA + H(+) [RHEA:24292]
  Location: Cytoplasm
  Function: Catalyzes two activities which are involved in the cyclic version of arginine biosynthesis: the synthesis of N-acetylglutamate from glutamate and acetyl-CoA as the acetyl donor, and of ornithine by transacetylation between N(2)-acetylornithine and glutamate.
  Evidence for the pathway: by sequence model
Step 2 of 4: Acetylglutamate kinase, gene argB (BT9727_3877), UniProt Q6HE30, EC 2.7.2.8
  N-acetyl-L-glutamate + ATP = N-acetyl-L-glutamyl 5-phosphate + ADP [RHEA:14629]
  Location: Cytoplasm
  Function: Catalyzes the ATP-dependent phosphorylation of N-acetyl-L-glutamate.
  Evidence for the pathway: by sequence model
Step 3 of 4: N-acetyl-gamma-glutamyl-phosphate reductase, gene argC (BT9727_3879), UniProt Q6HE28, EC 1.2.1.38
  N-acetyl-L-glutamate 5-semialdehyde + phosphate + NADP(+) = N-acetyl-L-glutamyl 5-phosphate + NADPH + H(+) [RHEA:21588]
  Location: Cytoplasm
  Evidence for the pathway: by sequence model

Sub-pathway: carbamoyl phosphate from bicarbonate
Step 1 of 1: Carbamoyl phosphate synthase small chain, gene carA (BT9727_3629), UniProt Q6HES7, EC 6.3.5.5
  hydrogencarbonate + L-glutamine + 2 ATP + H2O = carbamoyl phosphate + L-glutamate + 2 ADP + phosphate + 2 H(+) [RHEA:18633]
  L-glutamine + H2O = L-glutamate + NH4(+) [RHEA:15889]
  Function: Small subunit of the glutamine-dependent carbamoyl phosphate synthetase (CPSase). CPSase catalyzes the formation of carbamoyl phosphate from the ammonia moiety of glutamine, carbonate, and phosphate donated by ATP, constituting the first step of 2 biosynthetic pathways, one leading to arginine and/or urea and the other to pyrimidine nucleotides. The small subunit (glutamine amidotransferase) binds and cleaves glutamine to supply the large subunit with the substrate ammonia.
  Evidence for the pathway: by sequence model
Step 1 of 1: Carbamoyl phosphate synthase large chain, gene carB (BT9727_3628), UniProt Q6HES8, EC 6.3.4.16, 6.3.5.5
  hydrogencarbonate + L-glutamine + 2 ATP + H2O = carbamoyl phosphate + L-glutamate + 2 ADP + phosphate + 2 H(+) [RHEA:18633]
  hydrogencarbonate + NH4(+) + 2 ATP = carbamoyl phosphate + 2 ADP + phosphate + 2 H(+) [RHEA:18029]
  Cofactors: Mg(2+), Mn(2+)
  Evidence for the pathway: by sequence model

Sub-pathway: L-arginine from L-ornithine and carbamoyl phosphate
Step 1 of 3: Ornithine carbamoyltransferase, gene argF (BT9727_3875), UniProt Q6HE32, EC 2.1.3.3
  carbamoyl phosphate + L-ornithine = L-citrulline + phosphate + H(+) [RHEA:19513]
  Location: Cytoplasm
  Evidence for the pathway: by sequence model
Step 2 of 3: Argininosuccinate synthase, gene argG (BT9727_4364), UniProt Q6HCP7, EC 6.3.4.5
  L-citrulline + L-aspartate + ATP = 2-(N(omega)-L-arginino)succinate + AMP + diphosphate + H(+) [RHEA:10932]
  Location: Cytoplasm
  Evidence for the pathway: by sequence model
Step 3 of 3: Argininosuccinate lyase, gene argH (BT9727_4363), UniProt Q6HCP8, EC 4.3.2.1
  2-(N(omega)-L-arginino)succinate = fumarate + L-arginine [RHEA:24020]
  Location: Cytoplasm
  Evidence for the pathway: by sequence model
